Organism: Homo sapiens

Regulation collected from pathway and interaction resources:
1. RNF11 (RING finger protein 11) inhibits [this gene product] [HINT, HPRD, IntAct, Lit-BM-17, SIGNOR, SPIKE; PMID 14755250, 32814053, 17145710]
2. SMURF2 (E3 ubiquitin-protein ligase SMURF2) inhibits [this gene product] [SIGNOR, SPIKE, Wang; PMID 14755250, 17145710]
3. BMPR1B (Bone morphogenetic protein receptor type-1B) activates [this gene product] [HPRD, HPRD-phos, PhosphoPoint, PhosphoSite, SIGNOR, iPTMnet, phosphoELM; PMID 11483516]
4. MAP2K5 (Dual specificity mitogen-activated protein kinase kinase 5) acts on [this gene product] [HPRD, PhosphoPoint; PMID 16730941]
5. AR (Androgen receptor) regulates transcription of [this gene product] [HTRIdb; PMID 20610535]
6. hsa-miR-99a-3p targets the mRNA of [this gene product] [miRTarBase; PMID 31795200]
7. Phosphorylation at Ser2 by BMPR1B [HPRD, KEA, PhosphoSite, SIGNOR, phosphoELM; PMID 11483516]
8. Phosphorylation at Ser48 by BMPR1B [HPRD, KEA, PhosphoSite, SIGNOR, phosphoELM; PMID 11483516]
9. Phosphorylation at Ser243 by BMPR1B [HPRD, KEA, PhosphoSite, SIGNOR, phosphoELM; PMID 11483516]
10. Phosphorylation at Ser245 by BMPR1B [HPRD, KEA, PhosphoSite, SIGNOR, phosphoELM; PMID 11483516]
11. Phosphorylation at Ser247 by BMPR1B [HPRD, KEA, PhosphoSite, SIGNOR, phosphoELM; PMID 11483516]
12. Binding partners, no direction known: BMP2K [HINT, IntAct; PMID 33961781, 35452674]; CHMP1A [DIP, HINT, HPRD, IntAct, Lit-BM-17, SPIKE; PMID 21827950, 16730941, 16760479, 17711858, 33961781, 21988832, 26186194]; CHMP1B [DIP, HINT, HPRD, HuRI, IntAct, Lit-BM-17, SPIKE; PMID 21827950, 16730941, 16760479, 17711858, 21988832, 25416956, 31515488, 32296183]; CHMP2A [HINT, IntAct, Lit-BM-17; PMID 16730941, 16760479, 33961781, 17159328]; CHMP3 [BioGRID, DIP, HINT, HPRD, HuRI, IntAct, Lit-BM-17, SPIKE; PMID 18395747, 17146056, 21827950, 16730941, 16760479, 17159328, 17261583, 17711858, 19615732, 29997244, 33961781, 25416956, 31515488, 32296183, 16431367, 26186194]; CHMP4A [HINT, Lit-BM-17, SPIKE; PMID 16730941, 17711858]; CHMP4B [HINT, HPRD, Lit-BM-17, SPIKE; PMID 16730941, 17711858]; CHMP5 [HINT, SPIKE; PMID 17711858]; GRAP2 [ELM, HINT, HPRD, IntAct, Lit-BM-17, SPIKE; PMID 10982817, 11314042, 12773374, 10224278, 12176364, 16730941, 20159979, 33961781, 16189514, 31515488, 26186194]; GRB2 [ELM, HINT, HPRD, IntAct, Lit-BM-17, SPIKE; PMID 10982817, 11314042, 12773374, 16730941, 19615732, 20159979, 21706016, 33961781, 20936779, 25416956, 31515488, 12810066, 26186194]; RECQL5 [HPRD, SPIKE; PMID 16169070]; SMAD6 [HPRD, Lit-BM-17; PMID 11483516]; SMAD7 [HPRD, Lit-BM-17; PMID 11483516]; STAM [BioGRID, ELM, HINT, HPRD, IntAct, Lit-BM-17, SPIKE; PMID 15314065, 34102455, 10982817, 11314042, 12773374, 10383417, 16431367, 16730941, 17078930, 20159979, 24151880, 12810066, 16520378, 16760479, 16189514]; STAM2 [ELM, HINT, HPRD, IntAct, Lit-BM-17, SPIKE; PMID 10982817, 11314042, 12773374, 10899310, 16730941, 20159979, 27725184, 16189514, 19060904, 31515488, 16713569]; [this gene product] [HINT, NetPath; PMID 21827950, 21888914, 15314065]; UBB [DIP, HINT, IntAct; PMID 23201676, 14755250, 32814053]; UBC [BioGRID, DIP, HINT, Lit-BM-17; PMID 24961813, 26368668, 23201676, 16431367, 19373254, 20622874, 23562397, 24151880, 25527291, 25752577, 26601948, 26876099, 28319114, 33576509]

Intercellular roles and location: intracellular
NetPath pathways: Epidermal growth factor receptor (EGFR)

Target: STAMBP
Identifier: O95630
Protein name: STAM-binding protein